D-glucopyranose (Homo sapiens): relations recorded in Recon X
Pathway Commons derived these pairs by rule from the database's reactions. Any PMIDs belong to those reactions, and may not test the pair.

D-glucopyranose is produced from 3'-ketolactose [PMID 3109378]; D-glucitol [PMID 9537432]; D-glucopyranose 6-phosphate(2-) [PMID 8211187, 8407995, 9497333, 10078553, 11297555, 12370122 and 3 more]; D-glucosyl-N-acylsphingosine [PMID 11933202, 12667141, 15982918]; Maltohexaose [PMID 385176, 890964, 8528071]; Maltotetraose [PMID 385176, 890964, 8528071]; alpha,alpha-trehalose [PMID 9427547, 12065209]; alpha-maltotriose [PMID 3049072, 3143729, 12370436]; cis-beta-D-Glucosyl-2-hydroxycinnamate [PMID 6796580]; dolichyl beta-D-glucosyl phosphate [PMID 12137737]; isomaltose [PMID 17194452]; lactose [PMID 39554, 1755850, 1794986, 1953646, 2111707, 3143362 and 7 more]; maltoheptaose [PMID 385176, 890964, 8528071]; maltopentaose [PMID 385176, 890964, 8528071]; maltose [PMID 3049072, 3143729, 7018580, 12370436]; sucrose [PMID 1560017, 3143729].
D-glucopyranose is used to produce 3'-ketolactose [PMID 3109378]; D-glucitol [PMID 9537432, 9823300, 12071861]; D-glucopyranose 6-phosphate(2-) [PMID 7061426, 7150652, 8384451, 8717435, 11946414, 16906315]; IDP(3-) [PMID 7061426, 7150652, 8717435, 16906315]; Maltohexaose [PMID 385176, 890964, 8528071]; Maltotetraose [PMID 385176, 890964, 8528071]; UDP(3-) [PMID 11419947]; ammonium [PMID 8384451, 11946414]; dADP(3-) [PMID 7061426, 7150652, 8717435, 16906315]; isomaltose [PMID 17194452]; lactose [PMID 11419947]; maltoheptaose [PMID 385176, 890964, 8528071]; maltopentaose [PMID 385176, 890964, 8528071].
D-glucopyranose reacts with 3-keto-beta-D-galactose [PMID 3109378]; ITP(3-) [PMID 7061426, 7150652, 8717435, 16906315]; Maltohexaose [PMID 385176, 890964, 8528071]; Maltononaose [PMID 890964, 8528071]; Maltotetraose [PMID 385176, 890964, 8528071]; UDP-D-galactose(2-) [PMID 11419947]; alpha-maltotriose [PMID 385176, 890964, 8528071]; carbamoyl phosphate(2-) [PMID 8384451, 11946414]; dATP(4-) [PMID 7061426, 7150652, 8717435, 16906315]; maltopentaose [PMID 385176, 890964, 8528071].